Pathway figure: Proposed model of stage-specific pathogenic circuits in rheumatoid arthritis
Paper: Integrative multi-omics analysis reveals CXCL10-driven inflammation and TREM2 + macrophage-plasma cell survival niche as hallmarks of late-stage rheumatoid arthritis. Jianbin Li, et al. Arthritis Res Ther. 2026 Feb 12;28(NA). PMC12997883, F14
Possible Homo sapiens genes, matched automatically to the figure's text: CXCL10, CD4, CXCR3, TREM2

Caption: Proposed model of stage-specific pathogenic circuits in rheumatoid arthritis.Schematic illustration of the two intertwined pathogenic circuits that characterize the transition from early to late-stage RA.Left panel (Early RA): T cell activation (CD4+ and CD8+ T cells) leads to IFN-γ production, initiating the inflammatory process.Right panel (Late-stage RA): Two distinct but potentially interconnected pathogenic circuits emerge:Circuit 1 - CXCL10 Inflammatory Recruitment Loop (depicted with solid lines, representing established/validated pathways): CD8+ T cells secrete IFN-γ, which stimulates M1 macrophages to produce CXCL10. CXCL10 then recruits additional CXCR3+ T cells and monocytes into the synovium, creating a self-sustaining positive feedback loop that amplifies and perpetuates inflammation.Circuit 2 - TREM2+-APRIL-Plasma Cell Survival Niche (depicted with dashed lines, representing novel correlative findings from this study requiring functional validation): TREM2+ macrophages produce APRIL (TNFSF13), which binds to BCMA and TACI receptors on plasma cells, potentially providing survival signals that promote plasma cell retention and autoantibody production.Legend: Solid lines = Established/validated pathway; Dashed lines = Proposed association based on correlative evidence.Bottom annotation: “Dashed lines indicate correlative associations requiring functional validation”
